MNXR198393: reaction in the MetaNetX namespace

Reaction: citral + NADP(+) + H2O = 3,7-dimethylocta-2,6-dienoate + 2 H(+) + NADPH
Mass and charge balanced.

The same reaction in each source database:
- Rhea 60728: citral + NADP(+) + H2O = 3,7-dimethylocta-2,6-dienoate + NADPH + 2 H(+)
